Lipopolysaccharide Biosynthesis / Recycling in Shigella boydii Sb227
Subsystem of iSBO_1134, a genome-scale metabolic model of Shigella boydii Sb227. It holds 57 reactions and 44 genes.

- ATP [cytosol] + Core oligosaccharide lipid A [cytosol] + H2O [cytosol] -> ADP [cytosol] + Core oligosaccharide lipid A [periplasm] + H+ [cytosol] + Phosphate [cytosol]. Core oligosaccharide lipid A transport via ABC system (periplasm), encoded by msbA [SBO_2202].
- Core oligosaccharide lipid A + Undecaprenyl diphosphate -> Core oligosaccharide lipid A diphosphate + Undecaprenyl phosphate in the periplasm. Lipid A core kinase (periplasm), encoded by SBO_2150.
- ATP [cytosol] + Core oligosaccharide lipid A diphosphate [periplasm] + H2O [cytosol] -> ADP [cytosol] + Core oligosaccharide lipid A diphosphate [extracellular space] + H+ [cytosol] + Phosphate [cytosol]. Core oligosaccharide lipid A diphosphate transport via ABC system (periplasm to extracellular), encoded by yhbN [SBO_3182] and yhbG [SBO_3181] and yrbK [SBO_3183] and yjgP [SBO_4179] and yjgQ [SBO_4178].
- Undecaprenyl phosphate [periplasm] -> Undecaprenyl phosphate [cytosol]. Undecaprenyl phosphate transport (cytoplasm to periplasm), no gene assigned.
- Undecaprenyl phosphate + Uridine 5''-diphospho-{beta}-4-deoxy-4-formamido-L-arabinose -> Undecaprenyl phosphate-4-amino-4-formyl-L-arabinose + UDP in the cytosol. Undecaprenyl phosphate-L-Ara4FN transferase, encoded by SBO_2291.
- H2O + Undecaprenyl phosphate-4-amino-4-formyl-L-arabinose -> Formate + Undecaprenyl phosphate-4-amino-4-deoxy-L-arabinose in the cytosol. Undecaprenyl phosphate-L-Ara4FN formylase, encoded by SBO_2293.
- Undecaprenyl phosphate-4-amino-4-deoxy-L-arabinose [cytosol] -> Undecaprenyl phosphate-4-amino-4-deoxy-L-arabinose [periplasm]. Transport (cytoplasm to periplasm), encoded by arnE and SBO_2295.
- Core oligosaccharide lipid A + Undecaprenyl phosphate-4-amino-4-deoxy-L-arabinose -> 4-Amino-4-deoxy-L-arabinose modified core oligosaccharide lipid A + Undecaprenyl phosphate in the periplasm. 4-amino-4-deoxy-L-arabinotransferase (LPS lipid A modification, periplasmic face of membrane)), encoded by SBO_2294.
- 4-Amino-4-deoxy-L-arabinose modified core oligosaccharide lipid A [periplasm] + ATP [cytosol] + H2O [cytosol] -> 4-Amino-4-deoxy-L-arabinose modified core oligosaccharide lipid A [extracellular space] + ADP [cytosol] + H+ [cytosol] + Phosphate [cytosol]. Arabinose modified core oligosaccharide lipid A transport via ABC system (periplasm to extracellular), encoded by yhbN [SBO_3182] and yhbG [SBO_3181] and yrbK [SBO_3183] and yjgP [SBO_4179] and yjgQ [SBO_4178].
- ATP [cytosol] + Core oligosaccharide lipid A [periplasm] + H2O [cytosol] -> ADP [cytosol] + Core oligosaccharide lipid A [extracellular space] + H+ [cytosol] + Phosphate [cytosol]. Core oligosaccharide lipid A transport via ABC system (periplasm to extracellular), encoded by yhbN [SBO_3182] and yhbG [SBO_3181] and yrbK [SBO_3183] and yjgP [SBO_4179] and yjgQ [SBO_4178].
- Core oligosaccharide lipid A + H+ + Hexadecanoate (n-C16:0) -> H2O + Hepta-acylated core oligosaccharide lipid A (E. coli) in the extracellular space. Core oligosaccharide lipid A:hexadecanoate transferase (n-C16:0) (extracellular membrane), encoded by crcA [SBO_0487].
- ATP [cytosol] + (enterobacterial common antigen)x4 core oligosaccharide lipid A [periplasm] + H2O [cytosol] -> ADP [cytosol] + (enterobacterial common antigen)x4 core oligosaccharide lipid A [extracellular space] + H+ [cytosol] + Phosphate [cytosol]. Enterobacterial common antigen (x4) core oligosaccharide lipid A transport via ABC system (periplasm to extracellular), encoded by yhbN [SBO_3182] and yhbG [SBO_3181] and yrbK [SBO_3183] and yjgP [SBO_4179] and yjgQ [SBO_4178].
- Undecaprenyl-diphospho N-acetylglucosamine-N-acetylmannosaminuronate-N-acetamido-4,6-dideoxy-D-galactose [cytosol] -> Undecaprenyl-diphospho N-acetylglucosamine-N-acetylmannosaminuronate-N-acetamido-4,6-dideoxy-D-galactose [periplasm]. Enterobacterial common antigen transferase (flippase, cytoplasm to periplasm), encoded by wzxE [SBO_3803].
- 2 Undecaprenyl-diphospho N-acetylglucosamine-N-acetylmannosaminuronate-N-acetamido-4,6-dideoxy-D-galactose -> (enterobacterial common antigen)x2 undecaprenyl-diphosphate + H+ + Undecaprenyl diphosphate in the periplasm. Enterobacterial common antigen polymerase (periplasm), encoded by wecF [SBO_3805] and wzzE [SBO_3796].
- (enterobacterial common antigen)x2 undecaprenyl-diphosphate + Undecaprenyl-diphospho N-acetylglucosamine-N-acetylmannosaminuronate-N-acetamido-4,6-dideoxy-D-galactose -> (enterobacterial common antigen)x3 undecaprenyl-diphosphate + H+ + Undecaprenyl diphosphate in the periplasm. Enterobacterial common antigen polymerase (periplasm), encoded by wecF [SBO_3805] and wzzE [SBO_3796].
- (enterobacterial common antigen)x3 undecaprenyl-diphosphate + Undecaprenyl-diphospho N-acetylglucosamine-N-acetylmannosaminuronate-N-acetamido-4,6-dideoxy-D-galactose -> (enterobacterial common antigen)x4 undecaprenyl-diphosphate + H+ + Undecaprenyl diphosphate in the periplasm. Enterobacterial common antigen polymerase (periplasm), encoded by wecF [SBO_3805] and wzzE [SBO_3796].
- Inner core oligosaccharide lipid A (E coli) + UDPglucose -> Glucosyl-inner core oligosaccharide lipid A + H+ + UDP in the cytosol. Glucosyltransferase I (LPS core synthesis), encoded by rfaG [SBO_3633].
- ATP [cytosol] + H2O [cytosol] + KDO(2)-lipid IV(A) [periplasm] -> ADP [cytosol] + H+ [cytosol] + KDO(2)-lipid IV(A) [extracellular space] + Phosphate [cytosol]. KDO(2)-lipid IV A transport via ABC system (periplasm to extracellular), encoded by yhbN [SBO_3182] and yhbG [SBO_3181] and yrbK [SBO_3183] and yjgP [SBO_4179] and yjgQ [SBO_4178].
- D-Arabinose 5-phosphate + H2O + Phosphoenolpyruvate -> 3-Deoxy-D-manno-octulosonate 8-phosphate + Phosphate in the cytosol. 3-deoxy -D-manno-octulosonic -acid 8-phosphate synthase (EC 2.5.1.55), encoded by kdsA [SBO_1852].
- H2O + 3-Deoxy-D-manno-octulosonate 8-phosphate -> 3-Deoxy-D-manno-2-octulosonate + Phosphate in the cytosol. 3-deoxy-manno-octulosonate-8-phosphatase (EC 3.1.3.45), encoded by yrbI [SBO_3184].
- CTP + 3-Deoxy-D-manno-2-octulosonate -> CMP-3-deoxy-D-manno-octulosonate + Diphosphate in the cytosol. 3-deoxy-manno-octulosonate cytidylyltransferase (EC 2.7.7.38), encoded by kdsB [SBO_2206].
- CMP-3-deoxy-D-manno-octulosonate + 2,3,2'3'-Tetrakis(beta-hydroxymyristoyl)-D-glucosaminyl-1,6-beta-D-glucosamine 1,4'-bisphosphate -> CMP + H+ + KDO-lipid IV(A) in the cytosol. 3-deoxy-D-manno-octulosonic acid transferase (EC 2.4.99.12), encoded by kdtA [SBO_3635].
- CMP-3-deoxy-D-manno-octulosonate + KDO-lipid IV(A) -> CMP + H+ + KDO(2)-lipid IV(A) in the cytosol. 3-deoxy-D-manno-octulosonic acid transferase (EC 2.4.99.13), encoded by kdtA [SBO_3635].
- Dodecanoyl-ACP (n-C12:0ACP) + KDO(2)-lipid IV(A) -> Acyl carrier protein + KDO(2)-lipid IV(A) with laurate in the cytosol. Endotoxin Synthesis (lauroyl transferase) (EC 2.3.1.241), encoded by htrB [SBO_2011].
- (R)-3-Hydroxytetradecanoyl-[acyl-carrier protein] + UDP-N-acetyl-D-glucosamine <-> Acyl carrier protein + UDP-3-O-(3-hydroxytetradecanoyl)-N-acetylglucosamine in the cytosol. UDP-N-acetylglucosamine acyltransferase (EC 2.3.1.129), encoded by acpP [SBO_1969] and lpxA [SBO_0169].
- H2O + UDP-3-O-(3-hydroxytetradecanoyl)-N-acetylglucosamine -> Acetate + UDP-3-O-(3-hydroxytetradecanoyl)-D-glucosamine in the cytosol. UDP-3-O-acetylglucosamine deacetylase (EC 3.5.1.108), encoded by lpxC [SBO_0083].
- (R)-3-Hydroxytetradecanoyl-[acyl-carrier protein] + UDP-3-O-(3-hydroxytetradecanoyl)-D-glucosamine -> Acyl carrier protein + H+ + UDP-2,3-bis(3-hydroxytetradecanoyl)glucosamine in the cytosol. UDP-3-O-(3-hydroxymyristoyl)glucosamine acyltransferase (EC 2.3.1.191), encoded by lpxD [SBO_0167].
- 2,3-Bis(3-hydroxytetradecanoyl)-beta-D-glucosaminyl 1-phosphate + UDP-2,3-bis(3-hydroxytetradecanoyl)glucosamine -> H+ + Lipid A Disaccharide + UDP in the cytosol. Lipid A disaccaride synthase (EC 2.4.1.182), encoded by lpxB [SBO_0170].
- ATP + Lipid A Disaccharide -> ADP + H+ + 2,3,2'3'-Tetrakis(beta-hydroxymyristoyl)-D-glucosaminyl-1,6-beta-D-glucosamine 1,4'-bisphosphate in the cytosol. Tetraacyldisaccharide 4'kinase (EC 2.7.1.130), encoded by ycaH [SBO_2203].
- H2O + UDP-2,3-bis(3-hydroxytetradecanoyl)glucosamine -> 2 H+ + 2,3-Bis(3-hydroxytetradecanoyl)-beta-D-glucosaminyl 1-phosphate + UMP in the cytosol. UDP-sugar hydrolase (EC 3.6.1.54), encoded by ybbF [SBO_0419].
- KDO(2)-lipid IV(A) with laurate + Myristoyl-ACP (n-C14:0ACP) -> Acyl carrier protein + KDO(2)-lipid (A) in the cytosol. Endotoxin Synthesis (myristoyl transferase) (EC 2.3.1.243), encoded by msbB [SBO_1172].
- ATP [cytosol] + H2O [cytosol] + KDO(2)-lipid (A) [cytosol] -> ADP [cytosol] + H+ [cytosol] + KDO(2)-lipid (A) [periplasm] + Phosphate [cytosol]. Lipid A transport via ABC system (periplasm), encoded by msbA [SBO_2202].
- ATP [cytosol] + H2O [cytosol] + KDO(2)-lipid (A) [periplasm] -> ADP [cytosol] + H+ [cytosol] + KDO(2)-lipid (A) [extracellular space] + Phosphate [cytosol]. Lipid A transport via ABC system (periplasm to extracellular), encoded by yhbN [SBO_3182] and yhbG [SBO_3181] and yrbK [SBO_3183] and yjgP [SBO_4179] and yjgQ [SBO_4178].
- H+ + Hexadecanoate (n-C16:0) + KDO(2)-lipid (A) -> H2O + Hepta-acylated KDO(2)-lipid (A) in the extracellular space. Lipid A:hexadecanoate transferase (n-C16:0) (extracellular membrane), encoded by crcA [SBO_0487].
- KDO(2)-lipid (A) + Phosphatidylethanolamine (dihexadec-9enoyl, n-C16:1) -> 1,2-Diacyl-sn-glycerol (dihexadec-9-enoyl, n-C16:1) + Phosphoethanolamine KDO(2)-lipid (A) in the periplasm. Phosphoethanolamine transferase (c-C16:1), encoded by yhjW [SBO_3545].
- ATP [cytosol] + Phosphoethanolamine KDO(2)-lipid (A) [periplasm] + H2O [cytosol] -> ADP [cytosol] + Phosphoethanolamine KDO(2)-lipid (A) [extracellular space] + H+ [cytosol] + Phosphate [cytosol]. Phosphoethanolamine lipid A transport via ABC system (periplasm to extracellular), encoded by yhbN [SBO_3182] and yhbG [SBO_3181] and yrbK [SBO_3183] and yjgP [SBO_4179] and yjgQ [SBO_4178].
- KDO(2)-lipid (A) + Phosphatidylethanolamine (dioctadec-11-enoyl, n-C18:1) -> 1,2-Diacyl-sn-glycerol (dioctadec-11-enoyl, n-C18:1) + Phosphoethanolamine KDO(2)-lipid (A) in the periplasm. Phosphoethanolamine transferase (c-C16:1), encoded by yhjW [SBO_3545].
- ADP-L-glycero-D-manno-heptose + KDO(2)-lipid (A) -> ADP + H+ + Heptosyl-kdo2-lipidA in the cytosol. Heptosyltransferase I (LPS core synthesis) (EC 2.4), encoded by rfaC [SBO_3626].
- ADP-L-glycero-D-manno-heptose + Heptosyl-kdo2-lipidA -> ADP + H+ + Heptosyl-heptosyl-kdo2-lipidA in the cytosol. Heptosyltransferase II (LPS core synthesis) (EC 2), encoded by rfaF [SBO_3625].
- ATP + Heptosyl-heptosyl-kdo2-lipidA -> ADP + H+ + Phospho-heptosyl-heptosyl-kdo2-lipidA in the cytosol. LPS heptose kinase I (LPS core synthesis), encoded by rfaP [SBO_3632].
- ADP-L-glycero-D-manno-heptose + Phospho-heptosyl-heptosyl-kdo2-lipidA -> ADP + H+ + Heptosyl-phospho-heptosyl-heptosyl-kdo2-lipidA in the cytosol. Heptosyltransferase III (LPS core synthesis), encoded by waaQ [SBO_3634].
- Cis-hexadec-9-enoyl-[acyl-carrier protein] (n-C16:1) + KDO(2)-lipid IV(A) -> Acyl carrier protein + KDO(2)-lipid IV(A) with palmitoleoyl in the cytosol. Endotoxin Synthesis (palmitoleoyl ACP), encoded by ddg [SBO_2404].
- KDO(2)-lipid IV(A) with palmitoleoyl + Myristoyl-ACP (n-C14:0ACP) -> Acyl carrier protein + Cold adapted KDO(2)-lipid (A) in the cytosol. Endotoxin Synthesis (myristoyl transferase), encoded by msbB [SBO_1172].
- ATP [cytosol] + H2O [cytosol] + Cold adapted KDO(2)-lipid (A) [cytosol] -> ADP [cytosol] + H+ [cytosol] + Cold adapted KDO(2)-lipid (A) [periplasm] + Phosphate [cytosol]. Lipid (cold) A transport via ABC system (periplasm), encoded by msbA [SBO_2202].
- ATP [cytosol] + H2O [cytosol] + Cold adapted KDO(2)-lipid (A) [periplasm] -> ADP [cytosol] + H+ [cytosol] + Cold adapted KDO(2)-lipid (A) [extracellular space] + Phosphate [cytosol]. Cold lipid A transport via ABC system (periplasm to extracellular), encoded by yhbN [SBO_3182] and yhbG [SBO_3181] and yrbK [SBO_3183] and yjgP [SBO_4179] and yjgQ [SBO_4178].
- ATP [cytosol] + H2O [cytosol] + (O16 antigen)x4 core oligosaccharide lipid A [periplasm] -> ADP [cytosol] + H+ [cytosol] + (O16 antigen)x4 core oligosaccharide lipid A [extracellular space] + Phosphate [cytosol]. O16 antigen (x4) core oligosaccharide lipid A transport via ABC system (periplasm to extracellular), encoded by yhbN [SBO_3182] and yhbG [SBO_3181] and yrbK [SBO_3183] and yjgP [SBO_4179] and yjgQ [SBO_4178].
- Acetyl-CoA + Rhamanosyl-N-acetylglucosamyl-undecaprenyl diphosphate -> O-acetyl-rhamanosyl-N-acetylglucosamyl-undecaprenyl diphosphate + CoA in the cytosol. Rhamanosyl-N-acetylglucosamyl-undecaprenyl diphosphate O-acetyltransferase (LPS O16 antigen biosynthesis), encoded by wbbJ.
- Galactofuranosyl-glucosyl-O-acetyl-rhamanosyl-N-acetylglucosamyl-undecaprenyl diphosphate + UDPglucose -> H+ + O16 antigen undecaprenyl diphosphate + UDP in the cytosol. Glucosyltransferase II (LPS O16 antigen biosynthesis), no gene assigned.
- Sedoheptulose 7-phosphate -> D-Glycero-D-manno-heptose 7-phosphate in the cytosol. Sedoheptulose 7-phosphate isomerase (EC 5.3.1.28), encoded by gmhA [SBO_0213].
- ATP + D-Glycero-D-manno-heptose 7-phosphate -> ADP + D-Glycero-D-manno-heptose 1,7-bisphosphate + H+ in the cytosol. D-glycero-D-manno-heptose 7-phosphate kinase, encoded by SBO_2908.
- D-Glycero-D-manno-heptose 1,7-bisphosphate + H2O -> D-Glycero-D-manno-heptose 1-phosphate + Phosphate in the cytosol. D-glycero-D-manno-heptose 1,7-bisphosphate phosphatase, encoded by yaeD [SBO_0189].
- ATP + D-Glycero-D-manno-heptose 1-phosphate + H+ -> ADP-D-glycero-D-manno-heptose + Diphosphate in the cytosol. D-glycero-D-manno-hepose 1-phosphate adenyltransferase (EC 2.7.7.70), encoded by SBO_2908.
- ADP-D-glycero-D-manno-heptose -> ADP-L-glycero-D-manno-heptose in the cytosol. ADP-D-glycero-D-manno-heptose epimerase (EC 5.1.3.20), encoded by rfaD [SBO_3624].
- NAD+ + UDPgalacturonate <-> 2 H+ + NADH + UDP-D-glucuronate in the cytosol. UDP-galacturonate 4-epimerase, encoded by SBO_0856.
- NAD+ + UDP-D-glucuronate -> CO2 + NADH + UDP-4-keto-pyranose in the cytosol. UDP-glucuronate C-4'' decarboxylase (EC 1.1.1.305), encoded by SBO_2292.
- L-Glutamate + UDP-4-keto-pyranose <-> 2-Oxoglutarate + Uridine 5''-diphospho-{beta}-4-deoxy-4-amino-L-arabinose in the cytosol. UDP-4''-ketopentose:UDP-4-amino-4-deoxy-L-arabinose aminotransferase (EC 2.6.1.87), encoded by SBO_2290.
- 10-Formyltetrahydrofolate + Uridine 5''-diphospho-{beta}-4-deoxy-4-amino-L-arabinose -> H+ + 5,6,7,8-Tetrahydrofolate + Uridine 5''-diphospho-{beta}-4-deoxy-4-formamido-L-arabinose in the cytosol. UDP-L-Ara4N formyltransferase (EC 2.1.2.13), encoded by SBO_2292.